# KLHL25
Type: protein
Organism: Homo sapiens
Identifier: Q9H0H3
Protein name: Kelch-like protein 25

Targets:
- KLHL25 up-regulates the activity of Cullin 3-RBX1-Skp1 (complex) by binding. PMID 22578813, PMID 27664236
- KLHL25 destabilizes ACLY by binding. PMID 27664236
- KLHL25 destabilizes EIF4EBP1 by binding. PMID 22578813